POLL: innate immunity interactions
Curated in InnateDB. Organism: Homo sapiens.

- TRIM23 interacts with POLL (physical association). two hybrid, PMID 25416956